Ortholog: MerR family transcriptional regulator, global nitrogen regulator
KEGG ortholog K23776
Symbol: tnrA

## Functional classification
* KEGG Orthology (KO) > Brite Hierarchies > Protein families: genetic information processing > Transcription factors
* Transcription factors > Prokaryotic type > Helix-turn-helix > MerR family

## Genes in model organisms
* Bacillus subtilis subsp. subtilis 168: tnrA

## Cross-references
* COG: COG0789

## References
* Wray LV Jr et al. TnrA, a transcription factor required for global nitrogen regulation in Bacillus subtilis. Proc Natl Acad Sci U S A 93:8841-5 (1996) PMID:8799114
